L-lysine biosynthesis via AAA pathway in Pyrobaculum arsenaticum (strain DSM 13514 / JCM 11321 / PZ6)

Class: Amino-acid biosynthesis

Sub-pathway: L-lysine from L-alpha-aminoadipate (Thermus route)
Step 2 of 5: Putative [LysW]-aminoadipate/[LysW]-glutamate kinase, gene lysZ (Pars_0967), UniProt A4WJI0, EC 2.7.2.17, 2.7.2.19
  [amino-group carrier protein]-C-terminal-N-(1,4-dicarboxybutan-1-yl)-L-glutamine + ATP = [amino-group carrier protein]-C-terminal-N-(1-carboxy-5-phosphooxy-5-oxopentan-1-yl)-L-glutamine + ADP [RHEA:41944]
  [amino-group carrier protein]-C-terminal-gamma-(L-glutamyl)-L-glutamate + ATP = [amino-group carrier protein]-C-terminal-gamma-(5-phospho-L-glutamyl)-L-glutamate + ADP [RHEA:52632]
  Location: Cytoplasm
  Function: Involved in both the arginine and lysine biosynthetic pathways. Phosphorylates the LysW-bound precursors glutamate (for arginine biosynthesis), respectively alpha-aminoadipate (for lysine biosynthesis).
  Evidence for the pathway: by sequence model
